Reaction class: O6a-O7a:*-C1b:C6a-C7a
KEGG reaction class RC00020 (atom-type changes at the reaction centre, the different atoms and the matched atoms)

[Substrate-product pairs]
Acetate / Ethyl acetate
Acetate / Cephalosporin C
Acetate / O-Acetyl-L-serine
Acetate / O-Acetyl-L-homoserine
Acetate / Acetylcholine
Acetate / 6-Acetyl-D-glucose
Acetate / 5-(4-Acetoxybut-1-ynyl)-2,2'-bithiophene
Acetate / Isoamyl acetate
Acetate / Coniferyl acetate
Acetate / Coumaryl acetate
Acetate / Versiconal hemiacetal acetate
Acetate / Versiconol acetate
Succinate / O-Succinyl-L-homoserine
Carboxylate / Phosphatidylcholine
Carboxylate / Triacylglycerol
Carboxylate / Acylcholine
Carboxylate / 1-Acylglycerol
Carboxylate / 1,2-Diacyl-3-beta-D-galactosyl-sn-glycerol
Carboxylate / 1-Acyl-sn-glycero-3-phosphocholine
Carboxylate / Coniferyl ester
Phosphatidylcholine / Fatty acid
Phosphatidylcholine / (9Z,12Z,15Z)-Octadecatrienoic acid
Fatty acid / Phosphatidylethanolamine
Fatty acid / Triacylglycerol
Fatty acid / 1,2-Diacyl-sn-glycerol
Fatty acid / 1-Acylglycerol
Fatty acid / Retinyl ester
Fatty acid / Phosphatidylserine
Fatty acid / 1,2-Diacyl-3-beta-D-galactosyl-sn-glycerol
Fatty acid / 1-Acyl-sn-glycero-3-phosphocholine

[Reactions]
Phosphatidylcholine + H2O <=> 2-Acyl-sn-glycero-3-phosphocholine + Carboxylate (R01314)
Phosphatidylcholine + H2O <=> 2-Acyl-sn-glycero-3-phosphocholine + Fatty acid (R01316)
1-Acylglycerol + H2O <=> Glycerol + Fatty acid (R01351)
Glycerol + Fatty acid <=> Triacylglycerol (R01350)
O-Acetyl-L-serine + Zeatin <=> Lupinate + Acetate (R03133)
O-Acetyl-L-serine + Pyrazole <=> 3-(Pyrazol-1-yl)-L-alanine + Acetate (R03134)
O-Acetyl-L-homoserine + Methanethiol <=> L-Methionine + Acetate (R00651)
O-Acetyl-L-homoserine + L-Selenocysteine <=> L-Selenocystathionine + Acetate (R04945)
O-Acetyl-L-homoserine + L-Cysteine <=> L-Cystathionine + Acetate (R03217)
O-Succinyl-L-homoserine + H2O <=> 2-Oxobutanoate + Succinate + Ammonia (R00999)
Retinyl ester + H2O <=> 13-cis-Retinol + Fatty acid (R09826)
Triacylglycerol + H2O <=> 1,2-Diacyl-sn-glycerol + Fatty acid (R02250)
O-Acetyl-L-serine + Thiosulfate + Thioredoxin + H+ <=> L-Cysteine + Sulfite + Thioredoxin disulfide + Acetate (R04859)
O-Succinyl-L-homoserine + Hydrogen sulfide <=> L-Homocysteine + Succinate (R01288)
O-Acetyl-L-serine + Isoxazolin-5-one <=> 3-(5-Oxoisoxazolin-2-yl)-L-alanine + Acetate (R10839)
O-Acetyl-L-serine + Uracil <=> 3-(Uracil-1-yl)-L-alanine + Acetate (R03131)
Phosphatidylethanolamine + H2O <=> 2-Acyl-sn-glycero-3-phosphoethanolamine + Fatty acid (R02054)
1,2-Diacyl-sn-glycerol + H2O <=> 2-Acylglycerol + Fatty acid (R02688)
Bacteriochlorophyllide c + trans,trans-Farnesyl diphosphate <=> Bacteriochlorophyll c + Diphosphate (R09064)
Sinapine + H2O <=> Sinapate + Choline (R02381)
Long-chain-fatty-acyl ethyl ester + H2O <=> Long-chain fatty acid + Ethanol (R02682)
O-Acetyl-L-serine + Hydrogen selenide <=> L-Selenocysteine + Acetate (R03601)
O-Acetyl-L-serine + Isoxazolin-5-one <=> 3-(5-Oxoisoxazolin-4-yl)-L-alanine + Acetate (R10840)
Chlorophyll b + H2O <=> Chlorophyllide b + Phytol (R09068)
Divinyl chlorophyllide a <=> Divinylchlorophyll a (R06287)
3-beta-D-Galactosyl-sn-glycerol + 2 Fatty acid <=> 1,2-Diacyl-3-beta-D-galactosyl-sn-glycerol + 2 H2O (R04471)
Coniferyl acetate + NADPH + H+ <=> Eugenol + NADP+ + Acetate (R10248)
O-Acetyl-L-serine + 3,4-Dihydroxypyridine + H+ <=> 3-(3,4-Dihydroxypyridin-1-yl)-L-alanine + Acetate (R04091)
Coumaryl acetate + NADPH + H+ <=> Chavicol + NADP+ + Acetate (R10249)
Isoeugenol + Acetate + NADP+ <=> Coniferyl acetate + NADPH + H+ (R09931)
5-(4-Acetoxybut-1-ynyl)-2,2'-bithiophene + H2O <=> 5-(4-Hydroxybut-1-ynyl)-2,2'-bithiophene + Acetate (R04490)
Phosphatidylserine + H2O <=> 2-Acyl-sn-glycero-3-phosphoserine + Fatty acid (R04034)
O-Acetyl-L-serine + L-Homocysteine <=> L-Cystathionine + Acetate (R10305)
O-Acetyl-L-serine + Hydroxyurea <=> O-Ureido-L-serine + Acetate (R10461)
Eugenol + Carboxylate + NADP+ <=> Coniferyl ester + NADPH + H+ (R09930)
Cystathionine + Succinate <=> O-Succinyl-L-homoserine + L-Cysteine (R02508)
Chlorophyll a + H2O <=> Chlorophyllide + Phytol (R05618)
11-cis-Retinyl palmitate + H2O <=> 11-cis-Retinol + Hexadecanoic acid (R03049)
1-Acyl-sn-glycero-3-phosphocholine + H2O <=> sn-Glycero-3-phosphocholine + Carboxylate (R07291)
[Wnt]-O-(9Z)-hexadec-9-enoyl-L-serine + H2O <=> [Wnt]-L-serine + (9Z)-Hexadecenoic acid (R11202)
Phosphatidylcholine + 2 H2O <=> sn-Glycero-3-phosphocholine + 2 Fatty acid (R01309)
O-Acetyl-L-serine + Hydrogen sulfide <=> L-Cysteine + Acetate (R00897)
1,2-Diacyl-3-beta-D-galactosyl-sn-glycerol + 2 H2O <=> 3-beta-D-Galactosyl-sn-glycerol + 2 Carboxylate (R03467)
1-Acyl-sn-glycero-3-phosphocholine + H2O <=> sn-Glycero-3-phosphocholine + Fatty acid (R02746)
O-Acetyl-L-homoserine + Hydrogen sulfide <=> L-Homocysteine + Acetate (R01287)
Phosphatidylcholine + H2O <=> 2-Acyl-sn-glycero-3-phosphocholine + (9Z,12Z,15Z)-Octadecatrienoic acid (R07860)
1-Acyl-sn-glycero-3-phosphoserine + H2O <=> Glycerophosphoserine + Fatty acid (R12537)
Trehalose dimycolate + H2O <=> Mycolic acid + Trehalose monomycolate (R13279)
1-Acyl-sn-glycero-3-phosphoethanolamine + H2O <=> Fatty acid + sn-Glycero-3-phosphoethanolamine (R03416)
Retinyl palmitate + H2O <=> Retinol + Hexadecanoic acid (R02368)
O-Succinyl-L-homoserine + L-Selenocysteine <=> L-Selenocystathionine + Succinate (R04946)
Acetylcholine + H2O <=> Choline + Acetate (R01026)
O-Acetyl-L-homoserine + Thiosulfate + Thioredoxin + H+ <=> L-Homocysteine + Sulfite + Thioredoxin disulfide + Acetate (R02026)
O-Acetyl-L-serine + Thiosulfate <=> S-Sulfo-L-cysteine + Acetate (R03132)
Coumaryl acetate + NADPH + H+ <=> Isochavicol + Acetate + NADP+ (R10289)
4-(2-Hydroxyethoxycarbonyl)benzoate + H2O <=> Terephthalate + Ethylene glycol (R11541)
Retinyl ester + H2O <=> 11-cis-Retinol + Fatty acid (R08388)
O-Succinyl-L-homoserine + L-Cysteine <=> L-Cystathionine + Succinate (R03260)
Isoamyl acetate + H2O <=> 3-Methylbutanol + Acetate (R12516)
6-Acetyl-D-glucose + H2O <=> D-Glucose + Acetate (R00327)
trans-Permethrin + H2O <=> (3-Phenoxyphenyl)methanol + (1S,3R)-3-(2,2-Dichloroethenyl)-2,2-dimethylcyclopropanecarboxylate (R09724)
Versiconal hemiacetal acetate + H2O <=> Versiconal + Acetate (R10401)
Versiconol acetate + H2O <=> Versiconol + Acetate (R10398)
Bacteriochlorophyllide d + trans,trans-Farnesyl diphosphate <=> Bacteriochlorophyll d + Diphosphate (R09065)
Bis(2-ethylhexyl)phthalate + H2O <=> Mono-(2-ethylhexyl)phthalate + 2-Ethylhexan-1-ol (R04202)
Geranylgeranyl diphosphate + Bacteriochlorophyllide a <=> Geranylgeranyl bacteriochlorophyllide a + Diphosphate (R11514)
Bacteriochlorophyllide b + Geranylgeranyl diphosphate <=> Geranylgeranyl bacteriochlorophyllide b + Diphosphate (R11517)
Cetraxate benzyl ester + H2O <=> Cetraxate + Benzyl alcohol (R03612)
Acylcholine + H2O <=> Choline + Carboxylate (R01029)
Chlorophyllide + Phytyl diphosphate <=> Chlorophyll a + Diphosphate (R06284)
Chlorophyllide b + Phytyl diphosphate <=> Chlorophyll b + Diphosphate (R09067)
Cephalosporin C + H2O <=> Deacetylcephalosporin C + Acetate (R03062)
1-Acylglycerol + H2O <=> Glycerol + Carboxylate (R07293)
Ethyl acetate + H2O <=> Acetate + Ethanol (R12515)
Triacylglycerol + H2O <=> Diacylglycerol + Carboxylate (R01369)
Acylglycerone phosphate + Long-chain alcohol <=> O-Alkylglycerone phosphate + Long-chain acid anion (R04311)

[Pathways]
Mycolic acid biosynthesis (rn00074)
Glycerolipid metabolism (rn00561)
alpha-Linolenic acid metabolism (rn00592)
Polycyclic aromatic hydrocarbon degradation (rn00624)
Porphyrin metabolism (rn00860)
Zeatin biosynthesis (rn00908)
Sulfur metabolism (rn00920)
Phenylpropanoid biosynthesis (rn00940)
Metabolic pathways (rn01100)
Biosynthesis of secondary metabolites (rn01110)
Microbial metabolism in diverse environments (rn01120)

[Orthologs]
alkyldihydroxyacetonephosphate synthase [EC:2.5.1.26] (K00803)
triacylglycerol lipase [EC:3.1.1.3] (K01046)
acetylcholinesterase [EC:3.1.1.7] (K01049)
acylglycerol lipase [EC:3.1.1.23] (K01054)
phospholipase A1/A2 [EC:3.1.1.32 3.1.1.4] (K01058)
lipoprotein lipase [EC:3.1.1.34] (K01059)
cephalosporin-C deacetylase [EC:3.1.1.41] (K01060)
cysteine synthase [EC:2.5.1.47] (K01738)
cystathionine gamma-synthase [EC:2.5.1.48] (K01739)
O-acetylhomoserine (thiol)-lyase [EC:2.5.1.49] (K01740)
chlorophyll/bacteriochlorophyll a synthase [EC:2.5.1.62 2.5.1.133] (K04040)
lysophospholipase I [EC:3.1.1.5] (K06128)
lysophospholipase III [EC:3.1.1.5] (K06129)
cGAMP-activated phospholipase [EC:3.1.1.32 3.1.1.-] (K06900)
chlorophyllase [EC:3.1.1.14] (K08099)
cysteine synthase / O-phosphoserine sulfhydrylase / cystathionine beta-synthase [EC:2.5.1.47 2.5.1.65 4.2.1.22] (K10150)
O-succinylhomoserine sulfhydrylase [EC:2.5.1.-] (K10764)
patatin-like phospholipase domain-containing protein 4 [EC:3.1.1.-] (K11157)
retinoid isomerohydrolase / lutein isomerase [EC:3.1.1.64 5.3.3.22] (K11158)
bile salt-stimulated lipase [EC:3.1.1.3 3.1.1.13] (K12298)
S-sulfo-L-cysteine synthase (O-acetyl-L-serine-dependent) [EC:2.5.1.144] (K12339)
L-3-cyanoalanine synthase/ cysteine synthase [EC:2.5.1.47 4.4.1.9] (K13034)
patatin-like phospholipase domain-containing protein 3 [EC:3.1.1.3 2.3.1.-] (K13534)
bacteriochlorophyll c synthase [EC:2.5.1.-] (K13605)
phosphatidylserine sn-1 acylhydrolase [EC:3.1.1.111] (K13618)
pancreatic triacylglycerol lipase [EC:3.1.1.3] (K14073)
pancreatic lipase-related protein 1 [EC:3.1.1.3] (K14074)
pancreatic lipase-related protein 2 [EC:3.1.1.3] (K14075)
pancreatic lipase-related protein 3 [EC:3.1.1.3] (K14076)
gastric triacylglycerol lipase [EC:3.1.1.3] (K14452)
phospholipase B1, membrane-associated [EC:3.1.1.4 3.1.1.5] (K14621)
TAG lipase / steryl ester hydrolase / phospholipase A2 / LPA acyltransferase [EC:3.1.1.3 3.1.1.13 3.1.1.4 2.3.1.51] (K14674)
TAG lipase / lysophosphatidylethanolamine acyltransferase [EC:3.1.1.3 2.3.1.-] (K14675)
lysophospholipid hydrolase [EC:3.1.1.5] (K14676)
patatin-like phospholipase domain-containing protein 2 [EC:3.1.1.3] (K16816)
HRAS-like suppressor 3 [EC:3.1.1.32 3.1.1.4] (K16817)
phospholipase A1 [EC:3.1.1.32] (K16818)
eugenol synthase [EC:1.1.1.318] (K17055)
isoeugenol synthase [EC:1.1.1.319] (K17056)
O-acetylhomoserine/O-acetylserine sulfhydrylase [EC:2.5.1.49 2.5.1.47] (K17069)
cystathionine beta-synthase (O-acetyl-L-serine) [EC:2.5.1.134] (K17216)
versiconal hemiacetal acetate esterase [EC:3.1.1.94] (K17648)
lipase ATG15 [EC:3.1.1.3] (K17900)
O-ureido-L-serine/cysteine synthase [EC:2.6.99.3 2.5.1.47] (K19725)
O-palmitoleoyl-L-serine hydrolase [EC:3.1.1.98] (K19882)
mono(ethylene terephthalate) hydrolase [EC:3.1.1.102] (K21105)
hepatic triacylglycerol lipase [EC:3.1.1.3] (K22283)
endothelial lipase [EC:3.1.1.3] (K22284)
phospholipase A1 [EC:3.1.1.32] (K22389)
S-sulfo-L-cysteine synthase (O-acetyl-L-serine-dependent) [EC:2.5.1.144] (K22846)
abhydrolase domain-containing protein 16A [EC:3.1.1.23 3.1.-.-] (K25824)
trehalose dimycolate hydrolase (K27308)
trehalose dimycolate hydrolase (K27359)
acylglycerol lipase [EC:3.1.1.23] (K28801)
